Organism: Homo sapiens
Category: Metabolite Pathway / Drug Action

Summary:
Tavaborole is an antifungal agent used to treat onychomycosis, a fungal infection of the nail and nail bed due to Trichophyton rubrum or Trichophyton mentagrophytes infection. Tavaborole functions by inhibiting Leucyl-tRNA synthetase, or LeuRS, an essential fungal enzyme required for protein synthesis and for the catalysis of ATP-dependent ligation of L-leucine to tRNA(Leu). This blocks the protein synthesis in the fungal cell which leads to cell degradation and death.

Proteins:
Leucine--tRNA ligase; Transporter

Genes in the diagram:
A7C99_5311

Compounds and other labels in the diagram:
Adenosine monophosphate; Adenosine triphosphate; Inhibition; L-Leucine; L-Leucyl-tRNA(Leu); Protein; Pyrophosphate; tRNA(Leu)

References:
PMID 25226015, PMID 25118637, PMID 32232361, PMID 29126136

Pathway: Tavaborole Action Pathway (SMP0125844, PW127415)